NR1D2: pathway-derived functional interactions
Reactome functional interaction network. Organism: Homo sapiens.

NR1D2 is acted on by [expression control] CCNT2, E2F1, EGR1, MAX, USF1.
NR1D2 is functionally linked, without direction, to [same complex, shared input] MED1, NCOR1, NCOR2.